MNXR191567: reaction in the MetaNetX namespace

Reaction: 7'-O-demethylcephaeline (MNXM102132) + H2O (WATER) = Protoemetine (MNXM1108079) + H(+) (MNXM1) + dopamine (MNXM205)
Mass and charge balanced.
Compounds:
- 7'-O-demethylcephaeline (MNXM102132; chebi:231589), C27H38N2O4, charge 2, SMILES CC[C@H]1C[NH+]2CCC3=C(C=C(OC)C(OC)=C3)[C@@H]2C[C@@H]1C[C@H]1[NH2+]CCC2=CC(O)=C(O)C=C21
- H2O (WATER; mnx:WATER), H2O, charge 0, SMILES [H]O[H]
- Protoemetine (MNXM1108079; chebi:8589), C19H27NO3, charge 0, SMILES CC[C@H]1CN2CCC3=C(C=C(OC)C(OC)=C3)[C@@H]2C[C@@H]1CC=O
- H(+) (MNXM1; mnx:PROTON), H, charge 1, SMILES [H+]
- dopamine (MNXM205; chebi:59905), C8H12NO2, charge 1, SMILES [NH3+]CCC1=CC=C(O)C(O)=C1

The same reaction in each source database:
- KEGG R11684: Protoemetine + Dopamine <=> 7'-O-Dmethylcephaeline + H2O
